ARID1A (AT-rich interaction domain 1A)
Homo sapiens, CollecTRI2

Regulator class: DNA-binding transcription factor
Content: signed links from curated resources and from text mining of abstracts (ExTRI2); counts in brackets are statements of an increase or a decrease

Activated targets (31):
- NPM1 (nucleophosmin 1): ExTRI2; PMID 37434394
- SLC7A11 (solute carrier family 7 member 11): ExTRI2 (5 up, 0 down); PMID 31761322, 30753819, 30686770
- PAX7 (paired box 7): ExTRI2; PMID 35217218
- CASP9 (caspase 9): ExTRI2; PMID 37906351
- BHLHE41 (basic helix-loop-helix family member e41): ExTRI2; PMID 32858102
- HRK (harakiri, BCL2 interacting protein): ExTRI2; PMID 32789692
- AR (androgen receptor): GEREDB; PMID 12200431
- SOX9 (SRY-box transcription factor 9): ExTRI2 (3 up, 2 down); PMID 29604291, 30635419, 33785559
- TBX3 (T-box transcription factor 3): ExTRI2; PMID 25145359
- MIB2 (MIB E3 ubiquitin protein ligase 2): ExTRI2; PMID 15869411
- LIF (LIF interleukin 6 family cytokine): ExTRI2; PMID 33222288
- FOXO3 (forkhead box O3): ExTRI2; PMID 37702694
- PARP1 (poly(ADP-ribose) polymerase 1): ExTRI2; PMID 32988624
- AHR (aryl hydrocarbon receptor): ExTRI2 (2 up, 0 down); PMID 28589939
- DEAF1 (DEAF1 transcription factor): ExTRI2; PMID 34011608
- RPS6KB1 (ribosomal protein S6 kinase B1): ExTRI2; PMID 24979463
- FOXA2 (forkhead box A2): ExTRI2; PMID 33222288
- PPARA (peroxisome proliferator activated receptor alpha): ExTRI2; PMID 30879920
- PLXNA2 (plexin A2): ExTRI2; PMID 26806701
- PGR (progesterone receptor): ExTRI2 (6 up, 1 down); PMID 36853791, 35326450, 37906351
- CDH1 (cadherin 1): ExTRI2 (7 up, 3 down); PMID 34424445, 36420658, 25757668, 24293408, 34290402, 28253716
- KLF15 (KLF transcription factor 15): ExTRI2; PMID 26378916
- IFNA1 (interferon alpha 1): ExTRI2; PMID 32027624
- BMAL1 (basic helix-loop-helix ARNT like 1): ExTRI2; PMID 32858102
- TCF21 (transcription factor 21): ExTRI2 (2 up, 0 down); PMID 30662806, 32382324
- STAG1 (STAG1 cohesin complex component): ExTRI2; PMID 32391414, 31492885
- IFNGR1 (interferon gamma receptor 1): ExTRI2; PMID 35127252
- BMP6 (bone morphogenetic protein 6): ExTRI2; PMID 36078038
- CASP7 (caspase 7): ExTRI2; PMID 37906351
- IGKV1-27 (immunoglobulin kappa variable 1-27): ExTRI2; PMID 36435834
- CDKN1A (cyclin dependent kinase inhibitor 1A): ExTRI2, TRRUST (6 up, 0 down); PMID 21900401, 28716731, 27280691, 16230384, 23575531, 37906351, 23097632

Repressed targets (75):
- KLF4 (KLF transcription factor 4): ExTRI2; PMID 36078038
- ANXA1 (annexin A1): ExTRI2 (0 up, 3 down); PMID 27172896, 33276477
- RNF213 (ring finger protein 213): ExTRI2; PMID 31263894
- E2F1 (E2F transcription factor 1): ExTRI2; PMID 19486893
- PKM (pyruvate kinase M1/2): ExTRI2 (2 up, 2 down); PMID 34987057, 37939712
- AKT1 (AKT serine/threonine kinase 1): ExTRI2 (1 up, 5 down); PMID 32506298, 28105136, 37906351, 27172896, 24566899, 27323812
- CCND1 (cyclin D1): ExTRI2; PMID 24566899, 32988624
- MYC (MYC proto-oncogene, bHLH transcription factor): ExTRI2 (0 up, 6 down); PMID 34447682, 30315093, 33947138, 32878261
- PRAP1 (proline rich acidic protein 1): ExTRI2 (0 up, 2 down); PMID 31660454
- GCLC (glutamate-cysteine ligase catalytic subunit): ExTRI2 (0 up, 2 down); PMID 34249435, 30686770
- BCL2L11 (BCL2 like 11): ExTRI2; PMID 25912412
- GPC3 (glypican 3): ExTRI2; PMID 32017945
- PGK1 (phosphoglycerate kinase 1): ExTRI2 (0 up, 2 down); PMID 34987057
- YAP1 (Yes1 associated transcriptional regulator): ExTRI2 (0 up, 2 down); PMID 37543677, 30401838
- NANOG (Nanog homeobox): ExTRI2; PMID 27528032
- DUSP4 (dual specificity phosphatase 4): ExTRI2 (2 up, 1 down); PMID 38071325
- UCA1 (urothelial cancer associated 1): ExTRI2 (0 up, 3 down); PMID 29980791
- TGFBR2 (transforming growth factor beta receptor 2): ExTRI2; PMID 36078038
- EZH2 (enhancer of zeste 2 polycomb repressive complex 2 subunit): ExTRI2; PMID 31043675, 32506298
- ARID1B (AT-rich interaction domain 1B): ExTRI2 (1 up, 1 down); PMID 33826897, 24562383, 29890703
- IGF1 (insulin like growth factor 1): ExTRI2; PMID 35320351
- HAVCR2 (hepatitis A virus cellular receptor 2): ExTRI2; PMID 38166741
- POU5F1 (POU class 5 homeobox 1): ExTRI2; PMID 27528032, 18448678, 32039194
- SOX2 (SRY-box transcription factor 2): ExTRI2; PMID 18448678, 27528032
- EEF2 (eukaryotic translation elongation factor 2): ExTRI2; PMID 37084735
- PRKAA2 (protein kinase AMP-activated catalytic subunit alpha 2): ExTRI2 (0 up, 2 down); PMID 35390516
- ATF3 (activating transcription factor 3): ExTRI2 (1 up, 1 down); PMID 34941867
- CTLA4 (cytotoxic T-lymphocyte associated protein 4): ExTRI2; PMID 38017109, 33414133
- PKHD1 (PKHD1 ciliary IPT domain containing fibrocystin/polyductin): ExTRI2; PMID 31263894
- IGF1R (insulin like growth factor 1 receptor): ExTRI2; PMID 35320351
- CDH2 (cadherin 2): ExTRI2; PMID 28253716
- PROM1 (prominin 1): ExTRI2; PMID 35964817
- RAB11FIP1 (RAB11 family interacting protein 1): ExTRI2 (0 up, 3 down); PMID 28123592
- PGAM1 (phosphoglycerate mutase 1): ExTRI2 (0 up, 2 down); PMID 34987057
- IRS1 (insulin receptor substrate 1): ExTRI2 (0 up, 2 down); PMID 35320351
- NKX2-5 (NK2 homeobox 5): ExTRI2; PMID 22621927, 25145359
- CLDN18 (claudin 18): ExTRI2; PMID 36369379
- MLH1 (mutL homolog 1): ExTRI2 (1 up, 1 down); PMID 37906351, 23702729
- CDC25C (cell division cycle 25C): ExTRI2; PMID 30097580
- LGALS9 (galectin 9): ExTRI2; PMID 38166741
- SNAI1 (snail family transcriptional repressor 1): ExTRI2; PMID 34255312, 35616875
- BIRC5 (baculoviral IAP repeat containing 5): ExTRI2 (1 up, 1 down); PMID 33451982
- TERT (telomerase reverse transcriptase): ExTRI2 (0 up, 5 down); PMID 31365169, 26953344
- PIK3CA (phosphatidylinositol-4,5-bisphosphate 3-kinase catalytic subunit alpha): ExTRI2; PMID 27323812
- VIM (vimentin): ExTRI2 (0 up, 2 down); PMID 36420658
- HDAC6 (histone deacetylase 6): ExTRI2 (0 up, 5 down); PMID 30787326, 28737768, 36958195
- HNF4A (hepatocyte nuclear factor 4 alpha): ExTRI2; PMID 34586697
- CD47 (CD47 molecule): ExTRI2; PMID 34805154
- GLS (glutaminase): ExTRI2 (1 up, 3 down); PMID 36082022, 34085048
- TAS2R63P (taste 2 receptor member 63, pseudogene): ExTRI2; PMID 33785559, 26826411
- CD274 (CD274 molecule): ExTRI2 (0 up, 28 down); PMID 31311810, 35198440, 30664822, 34924820, 33860125, 37366273, 37434394, 34042312 and 6 more
- FOXQ1 (forkhead box Q1): ExTRI2; PMID 36078038
- CHEK2 (checkpoint kinase 2): ExTRI2 (0 up, 2 down); PMID 33016929
- MIR503 (microRNA 503): ExTRI2; PMID 28942143
- IL6 (interleukin 6): ExTRI2; PMID 25625625
- ANGPT2 (angiopoietin 2): ExTRI2; PMID 29113912, 33675830
- P4HB (prolyl 4-hydroxylase subunit beta): ExTRI2 (0 up, 3 down); PMID 38100120
- EPO (erythropoietin): ExTRI2 (0 up, 2 down); PMID 33084574
- CTNNB1 (catenin beta 1): ExTRI2; PMID 34424445, 24293408
- MATN2 (matrilin 2): ExTRI2; PMID 36916004
- PDK1 (pyruvate dehydrogenase kinase 1): ExTRI2 (0 up, 2 down); PMID 27323812
- AURKA (aurora kinase A): ExTRI2 (0 up, 3 down); PMID 30097580, 33766930
- PIK3IP1 (phosphoinositide-3-kinase interacting protein 1): ExTRI2 (1 up, 1 down); PMID 29289536, 25686104, 29590609, 35852858
- CDK6 (cyclin dependent kinase 6): ExTRI2; PMID 34544752
- CD4 (CD4 molecule): ExTRI2 (0 up, 2 down); PMID 37366273
- EIF4A3 (eukaryotic translation initiation factor 4A3): ExTRI2; PMID 37142816
- VEGFA (vascular endothelial growth factor A): ExTRI2; PMID 36369379
- BAX (BCL2 associated X, apoptosis regulator): ExTRI2; PMID 25912412
- RRM2 (ribonucleotide reductase regulatory subunit M2): ExTRI2 (0 up, 2 down); PMID 36199183
- PDCD1 (programmed cell death 1): ExTRI2; PMID 33414133
- CD8A (CD8 subunit alpha): ExTRI2; PMID 37366273
- EPCAM (epithelial cell adhesion molecule): ExTRI2 (0 up, 2 down); PMID 27528032, 35964817
- ALDH1A1 (aldehyde dehydrogenase 1 family member A1): ExTRI2 (0 up, 8 down); PMID 33983114, 31665232
- ABCC2 (ATP binding cassette subfamily C member 2): ExTRI2 (0 up, 4 down); PMID 29660381, 33342532
- PIK3R3 (phosphoinositide-3-kinase regulatory subunit 3): ExTRI2; PMID 35852858

Targets with no sign in the literature, given a positive sign by the database's default rules (46):
- CD3E (CD3 epsilon subunit of T-cell receptor complex): ExTRI2; PMID 38017109
- FOXA1 (forkhead box A1): ExTRI2; PMID 31932695
- SAT1 (spermidine/spermine N1-acetyltransferase 1): ExTRI2; PMID 34321328
- RBL1 (RB transcriptional corepressor like 1): ExTRI2; PMID 36950649
- LY6E (lymphocyte antigen 6 family member E): ExTRI2; PMID 35022313
- HDAC1 (histone deacetylase 1): ExTRI2; PMID 32005967, 31913353
- MTUS1 (microtubule associated scaffold protein 1): ExTRI2; PMID 29642667
- TP53 (tumor protein p53): ExTRI2; PMID 37730563
- NFKB2 (nuclear factor kappa B subunit 2): ExTRI2; PMID 36918265
- EOMES (eomesodermin): ExTRI2; PMID 32039194
- LCK (LCK proto-oncogene, Src family tyrosine kinase): ExTRI2; PMID 38017109
- CCND2 (cyclin D2): ExTRI2; PMID 32039194
- CLDN4 (claudin 4): ExTRI2; PMID 28084340
- CDKN2A (cyclin dependent kinase inhibitor 2A): ExTRI2; PMID 31259687, 28942143
- LOXL2 (lysyl oxidase like 2): ExTRI2; PMID 35616875
- SMARCA4 (SWI/SNF related BAF chromatin remodeling complex subunit ATPase 4): ExTRI2; PMID 38033359
- SDC2 (syndecan 2): ExTRI2; PMID 31914402
- BMP10 (bone morphogenetic protein 10): ExTRI2; PMID 22621927
- GATA3 (GATA binding protein 3): ExTRI2; PMID 31932695
- PROX1 (prospero homeobox 1): ExTRI2; PMID 37543710
- PRF1 (perforin 1): ExTRI2; PMID 38017109
- IL10 (interleukin 10): ExTRI2; PMID 22336179
- VCAM1 (vascular cell adhesion molecule 1): ExTRI2; PMID 35616875
- ZAP70 (zeta chain of T cell receptor associated protein kinase 70): ExTRI2; PMID 38017109
- EREG (epiregulin): ExTRI2; PMID 31932695
- SMAD3 (SMAD family member 3): ExTRI2, TRRUST; PMID 21900401
- NFKB1 (nuclear factor kappa B subunit 1): ExTRI2; PMID 36918265
- EGR1 (early growth response 1): ExTRI2; PMID 35022313
- LCP2 (lymphocyte cytosolic protein 2): ExTRI2; PMID 38017109
- DMAP1 (DNA methyltransferase 1 associated protein 1): ExTRI2; PMID 32272809
- PSMB2 (proteasome 20S subunit beta 2): ExTRI2; PMID 37028423
- CCNE1 (cyclin E1): ExTRI2; PMID 34070839
- GSC (goosecoid homeobox): ExTRI2; PMID 34689165
- SNAI2 (snail family transcriptional repressor 2): ExTRI2; PMID 35616875
- UTF1 (undifferentiated embryonic cell transcription factor 1): ExTRI2; PMID 18448678
- MEF2C (myocyte enhancer factor 2C): ExTRI2; PMID 22621927
- SERPINE1 (serpin family E member 1): ExTRI2; PMID 33176148
- LOX (lysyl oxidase): ExTRI2; PMID 35616875
- PMP22 (peripheral myelin protein 22): ExTRI2; PMID 34689165
- BRD4 (bromodomain containing 4): ExTRI2; PMID 32005967, 31913353
- BCL2 (BCL2 apoptosis regulator): ExTRI2; PMID 24566899
- NOTCH1 (notch receptor 1): ExTRI2; PMID 35022313
- CCND3 (cyclin D3): ExTRI2; PMID 32039194
- CD247 (CD247 molecule): ExTRI2; PMID 38017109
- MESP1 (mesoderm posterior bHLH transcription factor 1): ExTRI2; PMID 32039194
- ICAM1 (intercellular adhesion molecule 1): ExTRI2; PMID 35616875
